KATNB1
Organism: Homo sapiens

Complexes listed under this subunit:
katanin complex: KATNB1 [Compleat; PMID 10751153, 9568719]
KATNA1-KATNAL1-KATNB1-KATNBL1 complex: KATNA1, KATNB1, KATNAL1, KATNBL1 [CORUM, hu.MAP3; PMID 26714646]
Katanin complex, KATNAL2-KATNB1 variant: KATNAL2 x6, KATNB1 x6 [ComplexPortal; PMID 29752405, 14755292, 28783150, 28436967]
Katanin complex, KATNAL1-KATNB1 variant: KATNB1 x6, KATNAL1 x6 [ComplexPortal; PMID 29752405, 14755292, 28783150, 28436967]
Katanin complex, KATNA1-KATNB1 variant: KATNA1 x6, KATNB1 x6 [ComplexPortal, hu.MAP3; PMID 29752405, 14755292, 28783150, 28436967]